Organism: Homo sapiens
Source: PhosphoSitePlus regulatory sites

Modified sites with a known effect (1):
- T12 phosphorylation: VKTLTGKtITLEVEP | domain ubiquitin | function: ubiquitination; intracellular localization | process: cell growth, inhibited; DNA repair, inhibited | note: induces histone deubiquitination and inhibits p53 localization to chromatin further inhibiting NHEJ | PMID 33022275

Protein: UBB (ubiquitin B)
Protein type: Apoptosis; Cell cycle regulation; Cell development/differentiation; Motility/polarity/chemotaxis; Transcription regulation; Ubiquitin-like modifier
UniProt: P0CG47
